Curated chemical-gene interactions, Comparative Toxicogenomics Database (part 2 of 8)
Organism: Rattus norvegicus

- [Dibutyl Phthalate co-treated with the compound co-treated with vinclozolin co-treated with prochloraz co-treated with procymidone co-treated with Linuron co-treated with epoxiconazole co-treated with Dichlorodiphenyl Dichloroethylene] results in increased expression of CACNA1A mRNA (PMID 25607892)
- [Dibutyl Phthalate co-treated with the compound co-treated with vinclozolin co-treated with prochloraz co-treated with procymidone co-treated with Linuron co-treated with epoxiconazole co-treated with Dichlorodiphenyl Dichloroethylene] results in increased expression of CACNA1B mRNA (PMID 25607892)
- [Dibutyl Phthalate co-treated with the compound co-treated with vinclozolin co-treated with prochloraz co-treated with procymidone co-treated with Linuron co-treated with epoxiconazole co-treated with Dichlorodiphenyl Dichloroethylene] results in increased expression of CACNA1C mRNA (PMID 25607892)
- [Dibutyl Phthalate co-treated with the compound co-treated with vinclozolin co-treated with prochloraz co-treated with procymidone co-treated with Linuron co-treated with epoxiconazole co-treated with Dichlorodiphenyl Dichloroethylene] results in increased expression of CACNA1D mRNA (PMID 25607892)
- [Dibutyl Phthalate co-treated with the compound co-treated with vinclozolin co-treated with prochloraz co-treated with procymidone co-treated with Linuron co-treated with epoxiconazole co-treated with Dichlorodiphenyl Dichloroethylene] results in increased expression of CACNA1G mRNA (PMID 25607892)
- [Dibutyl Phthalate co-treated with the compound co-treated with vinclozolin co-treated with prochloraz co-treated with procymidone co-treated with Linuron co-treated with epoxiconazole co-treated with Dichlorodiphenyl Dichloroethylene] results in decreased expression of CACNA1I mRNA (PMID 25607892)
- [Dibutyl Phthalate co-treated with the compound co-treated with vinclozolin co-treated with prochloraz co-treated with procymidone co-treated with Linuron co-treated with epoxiconazole co-treated with Dichlorodiphenyl Dichloroethylene] affects the expression of CACNA2D3 mRNA (PMID 25607892)
- [Dibutyl Phthalate co-treated with the compound co-treated with vinclozolin co-treated with prochloraz co-treated with procymidone co-treated with Linuron co-treated with epoxiconazole co-treated with Dichlorodiphenyl Dichloroethylene] results in increased expression of CACNB1 mRNA (PMID 25607892)
- [Dibutyl Phthalate co-treated with the compound co-treated with vinclozolin co-treated with prochloraz co-treated with procymidone co-treated with Linuron co-treated with epoxiconazole co-treated with Dichlorodiphenyl Dichloroethylene] results in increased expression of CACNB3 mRNA (PMID 25607892)
- [Dibutyl Phthalate co-treated with the compound co-treated with vinclozolin co-treated with prochloraz co-treated with procymidone co-treated with Linuron co-treated with epoxiconazole co-treated with Dichlorodiphenyl Dichloroethylene] results in decreased expression of CACNG2 mRNA (PMID 25607892)
- [Dibutyl Phthalate co-treated with the compound co-treated with vinclozolin co-treated with prochloraz co-treated with procymidone co-treated with Linuron co-treated with epoxiconazole co-treated with Dichlorodiphenyl Dichloroethylene] results in decreased expression of CACNG6 mRNA (PMID 25607892)
- [Dibutyl Phthalate co-treated with the compound co-treated with vinclozolin co-treated with prochloraz co-treated with procymidone co-treated with Linuron co-treated with epoxiconazole co-treated with Dichlorodiphenyl Dichloroethylene] results in increased expression of CACNG7 mRNA (PMID 25607892)
- [diethyl phthalate co-treated with the compound co-treated with Dibutyl Phthalate co-treated with diisononyl phthalate co-treated with diisobutyl phthalate co-treated with butylbenzyl phthalate] results in decreased expression of CACNG7 mRNA (PMID 31199487)
- [Dibutyl Phthalate co-treated with the compound co-treated with vinclozolin co-treated with prochloraz co-treated with procymidone co-treated with Linuron co-treated with epoxiconazole co-treated with Dichlorodiphenyl Dichloroethylene] results in decreased expression of CADM1 mRNA (PMID 25607892)
- [diethyl phthalate co-treated with the compound co-treated with Dibutyl Phthalate co-treated with diisononyl phthalate co-treated with diisobutyl phthalate co-treated with butylbenzyl phthalate] results in decreased expression of CADM3 mRNA (PMID 31199487)
- [diethyl phthalate co-treated with the compound co-treated with Dibutyl Phthalate co-treated with diisononyl phthalate co-treated with diisobutyl phthalate co-treated with butylbenzyl phthalate] results in decreased expression of CADPS mRNA (PMID 31199487)
- [bisphenol A co-treated with the compound co-treated with Dibutyl Phthalate] affects the methylation of CALCA promoter (PMID 23359474)
- [bisphenol A co-treated with the compound co-treated with Dibutyl Phthalate] affects the methylation of CALCOCO1 promoter (PMID 23359474)
- [Dibutyl Phthalate co-treated with the compound co-treated with vinclozolin co-treated with prochloraz co-treated with procymidone co-treated with Linuron co-treated with epoxiconazole co-treated with Dichlorodiphenyl Dichloroethylene] results in increased expression of CAMK2B mRNA (PMID 25607892)
- [Dibutyl Phthalate co-treated with the compound co-treated with vinclozolin co-treated with prochloraz co-treated with procymidone co-treated with Linuron co-treated with epoxiconazole co-treated with Dichlorodiphenyl Dichloroethylene] affects the expression of CAMK2G mRNA (PMID 25607892)
- [diethyl phthalate co-treated with the compound co-treated with Dibutyl Phthalate co-treated with diisononyl phthalate co-treated with diisobutyl phthalate co-treated with butylbenzyl phthalate] results in decreased expression of CAMK4 mRNA (PMID 31199487)
- [the compound co-treated with Genistein] results in decreased expression of CAMP mRNA (PMID 32533902)
- [the compound co-treated with Genistein] results in decreased expression of CAPG mRNA (PMID 32533902)
- Acetylcysteine inhibits the reaction [the compound results in increased expression of CASP3 mRNA] (PMID 31160972)
- the compound results in decreased expression of and results in increased cleavage of CASP3 protein (PMID 25418486)
- Genistein inhibits the reaction [the compound results in increased cleavage of CASP3 protein] (PMID 29328408)
- Genistein inhibits the reaction [the compound results in increased expression of CASP3 mRNA] (PMID 29328408)
- Grape Seed Extract inhibits the reaction [the compound results in increased expression of CASP3 protein] (PMID 26854921)
- the compound results in increased expression of and results in increased activity of and affects the localization of CAT protein (PMID 11341945)
- Genistein inhibits the reaction [the compound results in increased expression of CAT mRNA] (PMID 26316063)
- Grape Seed Extract inhibits the reaction [the compound results in decreased activity of CAT protein] (PMID 26854921)
- Hesperidin inhibits the reaction [the compound results in decreased expression of CAT protein] (PMID 32050098)
- Quercetin inhibits the reaction [the compound results in decreased activity of CAT protein] (PMID 25882133)
- taxifolin inhibits the reaction [the compound results in decreased expression of CAT mRNA] (PMID 36198370)
- [the compound co-treated with Genistein] results in increased expression of CBFB mRNA (PMID 32533902)
- [bisphenol A co-treated with the compound co-treated with Dibutyl Phthalate] affects the methylation of CBLN4 promoter (PMID 23359474)
- [bisphenol A co-treated with the compound co-treated with Dibutyl Phthalate] affects the methylation of CCDC17 promoter (PMID 23359474)
- [bisphenol A co-treated with the compound co-treated with Dibutyl Phthalate] affects the methylation of CD276 promoter (PMID 23359474)
- [the compound co-treated with Genistein] results in decreased expression of CD300LB mRNA (PMID 32533902)
- [Genistein co-treated with the compound] results in increased expression of CD33 mRNA (PMID 32533902)
- [Dietary Fats co-treated with diethyl phthalate co-treated with the compound co-treated with Dibutyl Phthalate co-treated with diisononyl phthalate co-treated with diisobutyl phthalate co-treated with butylbenzyl phthalate] results in decreased expression of CD36 mRNA (PMID 30599393)
- Genistein promotes the reaction [the compound results in increased expression of CD38 mRNA] (PMID 32533902)
- [Dibutyl Phthalate co-treated with the compound co-treated with vinclozolin co-treated with prochloraz co-treated with procymidone co-treated with Linuron co-treated with epoxiconazole co-treated with Dichlorodiphenyl Dichloroethylene] results in decreased expression of CD44 mRNA (PMID 25607892)
- [Dibutyl Phthalate co-treated with the compound co-treated with vinclozolin co-treated with prochloraz co-treated with procymidone co-treated with Linuron co-treated with epoxiconazole co-treated with Dichlorodiphenyl Dichloroethylene] results in increased expression of CD81 mRNA (PMID 25607892)
- [the compound co-treated with Genistein] results in increased expression of CD96 mRNA (PMID 25031359)
- [Genistein co-treated with the compound] results in increased expression of CDH1 mRNA (PMID 26316063)
- [bisphenol A co-treated with the compound co-treated with Dibutyl Phthalate] affects the methylation of CDH11 promoter (PMID 23359474)
- Genistein inhibits the reaction [the compound results in increased expression of CDH2 mRNA] (PMID 26316063)
- [Genistein co-treated with the compound] results in increased expression of CDH3 mRNA (PMID 26316063)
- [bisphenol A co-treated with the compound co-treated with Dibutyl Phthalate] affects the methylation of CDH8 promoter (PMID 23359474)
- [diethyl phthalate co-treated with the compound co-treated with Dibutyl Phthalate co-treated with diisononyl phthalate co-treated with diisobutyl phthalate co-treated with butylbenzyl phthalate] affects the expression of CDK4 mRNA (PMID 35762964)
- [diethyl phthalate co-treated with the compound co-treated with Dibutyl Phthalate co-treated with diisononyl phthalate co-treated with diisobutyl phthalate co-treated with butylbenzyl phthalate] results in decreased expression of CDKN1A mRNA (PMID 35762964)
- [diethyl phthalate co-treated with the compound co-treated with Dibutyl Phthalate co-treated with diisononyl phthalate co-treated with diisobutyl phthalate co-treated with butylbenzyl phthalate] results in decreased expression of CELSR3 mRNA (PMID 31199487)
- [bisphenol A co-treated with the compound co-treated with Dibutyl Phthalate] affects the methylation of CEP55 promoter (PMID 23359474)
- [bisphenol A co-treated with the compound co-treated with Dibutyl Phthalate] affects the methylation of CEP85 promoter (PMID 23359474)
- [Dibutyl Phthalate co-treated with the compound co-treated with vinclozolin co-treated with prochloraz co-treated with procymidone co-treated with Linuron co-treated with epoxiconazole co-treated with Dichlorodiphenyl Dichloroethylene] results in increased expression of CHGA mRNA (PMID 25607892)
- [diethyl phthalate co-treated with the compound co-treated with Dibutyl Phthalate co-treated with diisononyl phthalate co-treated with diisobutyl phthalate co-treated with butylbenzyl phthalate] results in decreased expression of CHGA mRNA (PMID 31199487)
- [diethyl phthalate co-treated with the compound co-treated with Dibutyl Phthalate co-treated with diisononyl phthalate co-treated with diisobutyl phthalate co-treated with butylbenzyl phthalate] results in decreased expression of CHGB mRNA (PMID 31199487)
- [the compound co-treated with Genistein] results in increased expression of CHUK mRNA (PMID 32533902)
- [diethyl phthalate co-treated with the compound co-treated with Dibutyl Phthalate co-treated with diisononyl phthalate co-treated with diisobutyl phthalate co-treated with butylbenzyl phthalate] results in decreased expression of CITED1 mRNA (PMID 31199487)
- [Genistein co-treated with the compound] results in increased expression of CLIC2 mRNA (PMID 36674726)
- [diethyl phthalate co-treated with the compound co-treated with Dibutyl Phthalate co-treated with diisononyl phthalate co-treated with diisobutyl phthalate co-treated with butylbenzyl phthalate] results in decreased expression of CLSTN3 mRNA (PMID 31199487)
- [bisphenol A co-treated with the compound co-treated with Dibutyl Phthalate] affects the methylation of CNKSR3 promoter (PMID 23359474)
- [diethyl phthalate co-treated with the compound co-treated with Dibutyl Phthalate co-treated with diisononyl phthalate co-treated with diisobutyl phthalate co-treated with butylbenzyl phthalate] results in decreased expression of CNTNAP1 mRNA (PMID 31199487)
- [the compound co-treated with Genistein] results in increased expression of COL4A1 mRNA (PMID 32533902)
- [Genistein co-treated with the compound] results in decreased expression of COX4I2 mRNA (PMID 36674726)
- [the compound co-treated with Dietary Fats] results in increased expression of CPT2 mRNA (PMID 33166671)
- [bisphenol A co-treated with the compound co-treated with Diethylnitrosamine] results in increased expression of CREB1 mRNA (PMID 36608567)
- [bisphenol A co-treated with the compound co-treated with Diethylnitrosamine] results in increased phosphorylation of CREB1 protein (PMID 36608567)
- [bisphenol A co-treated with the compound] promotes the reaction [[Diethylnitrosamine co-treated with Methylnitrosourea co-treated with diisopropanolnitrosamine] results in increased phosphorylation of CREB1 protein] (PMID 34186418)
- [bisphenol A co-treated with the compound] results in increased phosphorylation of CREB1 protein (PMID 34186418)
- bisphenol A promotes the reaction [[the compound co-treated with Diethylnitrosamine] results in increased expression of CREB1 protein] (PMID 36608567)
- [the compound co-treated with Diethylnitrosamine co-treated with Methylnitrosourea co-treated with diisopropanolnitrosamine] results in increased phosphorylation of CREB1 protein (PMID 34186418)
- [the compound co-treated with Diethylnitrosamine] results in increased expression of and results in increased phosphorylation of CREB1 protein (PMID 36608567)
- [the compound co-treated with Diethylnitrosamine] results in increased expression of CREB1 mRNA (PMID 36608567)
- [diethyl phthalate co-treated with the compound co-treated with Dibutyl Phthalate co-treated with diisononyl phthalate co-treated with diisobutyl phthalate co-treated with butylbenzyl phthalate] results in decreased expression of CRMP1 mRNA (PMID 31199487)
- [bisphenol A co-treated with the compound co-treated with Dibutyl Phthalate] affects the methylation of CSTF3 promoter (PMID 23359474)
- [Ascorbic Acid co-treated with Vitamin E] inhibits the reaction [the compound results in decreased expression of CTNNB1 protein] (PMID 30320191)
- [Ascorbic Acid co-treated with Vitamin E] inhibits the reaction [the compound results in increased expression of and affects the localization of CTNNB1 protein] (PMID 29940330)
- the compound results in increased expression of and affects the localization of CTNNB1 protein (PMID 29940330)
- [the compound co-treated with Genistein] results in decreased expression of CXCL17 mRNA (PMID 32533902)
- Aspirin inhibits the reaction [the compound results in increased expression of CXCL8 protein] (PMID 36988346)
- N-(N-(3,5-difluorophenacetyl)alanyl)phenylglycine tert-butyl ester inhibits the reaction [the compound results in increased expression of CXCL8 protein] (PMID 36988346)
- Acetylcysteine inhibits the reaction [the compound results in increased expression of CYCS mRNA] (PMID 31160972)
- [Genistein co-treated with the compound] results in increased expression of CYCS mRNA (PMID 36674726)
- Acetylcysteine inhibits the reaction [the compound results in decreased expression of CYP11A1 mRNA] (PMID 31160972)
- [Dibutyl Phthalate co-treated with the compound] results in decreased expression of CYP11A1 (PMID 17400582)
- [the compound co-treated with ethylene dimethanesulfonate] results in decreased expression of CYP11A1 mRNA (PMID 23064086)
- [the compound co-treated with Genistein] results in decreased expression of CYP11A1 mRNA (PMID 26316063)
- [diisobutyl phthalate co-treated with Dibutyl Phthalate co-treated with butylbenzyl phthalate co-treated with the compound co-treated with diisononyl phthalate] results in decreased expression of CYP11A1 mRNA (PMID 37788136)
- [Genistein co-treated with the compound] results in increased expression of CYP11A1 mRNA (PMID 36674726)
- Isoflavones inhibits the reaction [the compound results in decreased expression of CYP11A1 protein] (PMID 34197824)
- Plant Preparations inhibits the reaction [the compound results in decreased expression of CYP11A1 protein] (PMID 34197824)
- taxifolin inhibits the reaction [the compound results in decreased expression of CYP11A1 protein] (PMID 36198370)
- [diisobutyl phthalate co-treated with Dibutyl Phthalate co-treated with butylbenzyl phthalate co-treated with the compound co-treated with diisononyl phthalate] results in decreased expression of CYP17A1 mRNA (PMID 37788136)
- [Genistein co-treated with the compound] results in decreased expression of CYP17A1 mRNA (PMID 23959011, 36674726)
- Isoflavones inhibits the reaction [the compound results in decreased expression of CYP17A1 protein] (PMID 34197824)
- [Plant Extracts co-treated with the compound] affects the expression of CYP17A1 mRNA (PMID 29777495)
- Plant Preparations inhibits the reaction [the compound results in decreased expression of CYP17A1 protein] (PMID 34197824)
- Acetylcysteine inhibits the reaction [the compound results in decreased expression of CYP19A1 mRNA] (PMID 31160972)
- [Benzo(a)pyrene co-treated with the compound] results in decreased expression of CYP19A1 mRNA (PMID 20920559)
- [Benzo(a)pyrene co-treated with the compound] results in decreased expression of CYP19A1 protein (PMID 20920559)
- [Dibutyl Phthalate co-treated with the compound co-treated with vinclozolin co-treated with prochloraz co-treated with procymidone co-treated with Linuron co-treated with epoxiconazole co-treated with Dichlorodiphenyl Dichloroethylene] results in decreased expression of CYP19A1 mRNA (PMID 25607892)
- [bisphenol A co-treated with the compound co-treated with Dibutyl Phthalate] affects the methylation of CYP26A1 promoter (PMID 23359474)
- [diisobutyl phthalate co-treated with Dibutyl Phthalate co-treated with butylbenzyl phthalate co-treated with the compound co-treated with diisononyl phthalate] results in increased expression of CYP26B1 mRNA (PMID 37788136)
- [the compound co-treated with Genistein] results in decreased expression of CYP2A1 mRNA (PMID 25031359)
- [Genistein co-treated with the compound] results in increased expression of CYP2A1 mRNA (PMID 36674726)
- [Genistein co-treated with the compound] results in increased expression of CYP2A6 mRNA (PMID 36674726)
- [Genistein co-treated with the compound] results in decreased expression of CYP2G1 mRNA (PMID 36674726)
- [Genistein co-treated with the compound] results in decreased expression of CYP2R1 mRNA (PMID 36674726)
- [Dibutyl Phthalate co-treated with the compound co-treated with vinclozolin co-treated with prochloraz co-treated with procymidone co-treated with Linuron co-treated with epoxiconazole co-treated with Dichlorodiphenyl Dichloroethylene] results in decreased expression of DCC mRNA (PMID 25607892)
- [diethyl phthalate co-treated with the compound co-treated with Dibutyl Phthalate co-treated with diisononyl phthalate co-treated with diisobutyl phthalate co-treated with butylbenzyl phthalate] results in decreased expression of DCLK3 mRNA (PMID 31199487)
- [the compound co-treated with Genistein] results in decreased expression of DCN mRNA (PMID 25031359)
- [diethyl phthalate co-treated with the compound co-treated with Dibutyl Phthalate co-treated with diisononyl phthalate co-treated with diisobutyl phthalate co-treated with butylbenzyl phthalate] results in decreased expression of DDC mRNA (PMID 31199487)
- [the compound co-treated with Genistein] results in increased expression of DGCR8 mRNA (PMID 32533902)
- [bisphenol A co-treated with the compound co-treated with Dibutyl Phthalate] affects the methylation of DHRS3 promoter (PMID 23359474)
- [the compound co-treated with Genistein] results in increased expression of DHX9 mRNA (PMID 32533902)
- [bisphenol A co-treated with the compound co-treated with Dibutyl Phthalate] affects the methylation of DKK2 promoter (PMID 23359474)
- [Dibutyl Phthalate co-treated with the compound co-treated with vinclozolin co-treated with prochloraz co-treated with procymidone co-treated with Linuron co-treated with epoxiconazole co-treated with Dichlorodiphenyl Dichloroethylene] results in decreased expression of DLG1 mRNA (PMID 25607892)
- [Dibutyl Phthalate co-treated with the compound co-treated with vinclozolin co-treated with prochloraz co-treated with procymidone co-treated with Linuron co-treated with epoxiconazole co-treated with Dichlorodiphenyl Dichloroethylene] affects the expression of DLG4 mRNA (PMID 25607892)
- [Dibutyl Phthalate co-treated with the compound co-treated with vinclozolin co-treated with prochloraz co-treated with procymidone co-treated with Linuron co-treated with epoxiconazole co-treated with Dichlorodiphenyl Dichloroethylene] results in increased expression of DLG4 mRNA (PMID 25607892)
- [Dibutyl Phthalate co-treated with the compound co-treated with vinclozolin co-treated with prochloraz co-treated with procymidone co-treated with Linuron co-treated with epoxiconazole co-treated with Dichlorodiphenyl Dichloroethylene] results in increased expression of DLGAP3 mRNA (PMID 25607892)
- [Dibutyl Phthalate co-treated with the compound co-treated with vinclozolin co-treated with prochloraz co-treated with procymidone co-treated with Linuron co-treated with epoxiconazole co-treated with Dichlorodiphenyl Dichloroethylene] results in increased expression of DLGAP4 mRNA (PMID 25607892)
- [bisphenol A co-treated with the compound co-treated with Dibutyl Phthalate] affects the methylation of DMPK promoter (PMID 23359474)
- [bisphenol A co-treated with the compound co-treated with Dibutyl Phthalate] affects the methylation of DNMT3A promoter (PMID 23359474)
- [Dibutyl Phthalate co-treated with the compound co-treated with vinclozolin co-treated with prochloraz co-treated with procymidone co-treated with Linuron co-treated with epoxiconazole co-treated with Dichlorodiphenyl Dichloroethylene] results in increased expression of DOC2A mRNA (PMID 25607892)
- [diethyl phthalate co-treated with the compound co-treated with Dibutyl Phthalate co-treated with diisononyl phthalate co-treated with diisobutyl phthalate co-treated with butylbenzyl phthalate] results in decreased expression of DOCK3 mRNA (PMID 31199487)
- [bisphenol A co-treated with the compound co-treated with Dibutyl Phthalate] affects the methylation of DOCK6 promoter (PMID 23359474)
- [diethyl phthalate co-treated with the compound co-treated with Dibutyl Phthalate co-treated with diisononyl phthalate co-treated with diisobutyl phthalate co-treated with butylbenzyl phthalate] results in decreased expression of DPF1 mRNA (PMID 31199487)
- [Dibutyl Phthalate co-treated with the compound co-treated with vinclozolin co-treated with prochloraz co-treated with procymidone co-treated with Linuron co-treated with epoxiconazole co-treated with Dichlorodiphenyl Dichloroethylene] results in decreased expression of DPP10 mRNA (PMID 25607892)
- [Dibutyl Phthalate co-treated with the compound co-treated with vinclozolin co-treated with prochloraz co-treated with procymidone co-treated with Linuron co-treated with epoxiconazole co-treated with Dichlorodiphenyl Dichloroethylene] results in increased expression of DPP6 mRNA (PMID 25607892)
- [Dibutyl Phthalate co-treated with the compound co-treated with vinclozolin co-treated with prochloraz co-treated with procymidone co-treated with Linuron co-treated with epoxiconazole co-treated with Dichlorodiphenyl Dichloroethylene] results in decreased expression of DPYD mRNA (PMID 25607892)
- [bisphenol A co-treated with the compound co-treated with Dibutyl Phthalate] affects the methylation of DPYSL2 promoter (PMID 23359474)
- [bisphenol A co-treated with the compound co-treated with Dibutyl Phthalate] affects the methylation of DUSP15 promoter (PMID 23359474)
- [diethyl phthalate co-treated with the compound co-treated with Dibutyl Phthalate co-treated with diisononyl phthalate co-treated with diisobutyl phthalate co-treated with butylbenzyl phthalate] results in decreased expression of DYNC1I1 mRNA (PMID 31199487)
- [diethyl phthalate co-treated with the compound co-treated with Dibutyl Phthalate co-treated with diisononyl phthalate co-treated with diisobutyl phthalate co-treated with butylbenzyl phthalate] results in decreased expression of ECE2 mRNA (PMID 31199487)
- [bisphenol A co-treated with the compound co-treated with Dibutyl Phthalate] affects the methylation of ECHDC2 promoter (PMID 23359474)
- [diethyl phthalate co-treated with the compound co-treated with Dibutyl Phthalate co-treated with diisononyl phthalate co-treated with diisobutyl phthalate co-treated with butylbenzyl phthalate] results in decreased expression of EDN1 mRNA (PMID 31199487)
- [the compound co-treated with Genistein] results in decreased expression of EDN2 mRNA (PMID 32533902)
- [bisphenol A co-treated with the compound co-treated with Dibutyl Phthalate] affects the methylation of EEF2 promoter (PMID 23359474)
- [Dibutyl Phthalate co-treated with the compound co-treated with vinclozolin co-treated with prochloraz co-treated with procymidone co-treated with Linuron co-treated with epoxiconazole co-treated with Dichlorodiphenyl Dichloroethylene] results in decreased expression of EGF mRNA (PMID 25607892)
- [bisphenol A co-treated with the compound co-treated with Dibutyl Phthalate] affects the methylation of EGFLAM promoter (PMID 23359474)
- [Dibutyl Phthalate co-treated with the compound co-treated with vinclozolin co-treated with prochloraz co-treated with procymidone co-treated with Linuron co-treated with epoxiconazole co-treated with Dichlorodiphenyl Dichloroethylene] results in decreased expression of EGFR mRNA (PMID 25607892)
- Isoflavones inhibits the reaction [the compound results in decreased expression of EGFR mRNA] (PMID 34197824)
- Plant Preparations inhibits the reaction [the compound results in decreased expression of EGFR mRNA] (PMID 34197824)
- the compound results in increased expression of and results in increased phosphorylation of EIF2AK3 protein (PMID 37979351)
- [bisphenol A co-treated with the compound co-treated with Dibutyl Phthalate] affects the methylation of EIF4G1 promoter (PMID 23359474)
- [diethyl phthalate co-treated with the compound co-treated with Dibutyl Phthalate co-treated with diisononyl phthalate co-treated with diisobutyl phthalate co-treated with butylbenzyl phthalate] results in decreased expression of ELMOD1 mRNA (PMID 31199487)
- [bisphenol A co-treated with the compound co-treated with Dibutyl Phthalate] affects the methylation of ELOC promoter (PMID 23359474)
- Zinc inhibits the reaction [the compound results in decreased expression of EMX1 protein] (PMID 35841924)
- [diethyl phthalate co-treated with the compound co-treated with Dibutyl Phthalate co-treated with diisononyl phthalate co-treated with diisobutyl phthalate co-treated with butylbenzyl phthalate] results in decreased expression of EMX2 mRNA (PMID 31199487)
- [bisphenol A co-treated with the compound co-treated with Dibutyl Phthalate] affects the methylation of ENOPH1 promoter (PMID 23359474)
- Zinc inhibits the reaction [the compound results in decreased expression of EOMES protein] (PMID 35841924)
- [diethyl phthalate co-treated with the compound co-treated with Dibutyl Phthalate co-treated with diisononyl phthalate co-treated with diisobutyl phthalate co-treated with butylbenzyl phthalate] results in decreased expression of EPDR1 mRNA (PMID 31199487)
- [the compound co-treated with Genistein] results in decreased expression of EPHA3 mRNA (PMID 25031359)
- [bisphenol A co-treated with the compound co-treated with Dibutyl Phthalate] affects the methylation of EPS8L3 promoter (PMID 23359474)
- [Dibutyl Phthalate co-treated with the compound co-treated with vinclozolin co-treated with prochloraz co-treated with procymidone co-treated with Linuron co-treated with epoxiconazole co-treated with Dichlorodiphenyl Dichloroethylene] results in increased expression of ERBB2 mRNA (PMID 25607892)
- [Dibutyl Phthalate co-treated with the compound co-treated with vinclozolin co-treated with prochloraz co-treated with procymidone co-treated with Linuron co-treated with epoxiconazole co-treated with Dichlorodiphenyl Dichloroethylene] results in decreased expression of ERBB3 mRNA (PMID 25607892)

Compound: Diethylhexyl Phthalate (MeSH D004051)
